Hck: innate immunity interactions
Curated in InnateDB. Organism: Mus musculus.

Lilrb3, Ptpn6, Hck forms a complex (complex assembly). anti bait coimmunoprecipitation, eosinophils, spleen, PMID 18316626